L-met-L-ala (cpd29700) in ModelSEED biochemistry

formula C8H16N2O3S, charge 0

Formed in:
- H2O [inside] + ATP [inside] + L-met-L-ala [outside] => ADP [inside] + Phosphate [inside] + H+ [inside] + L-met-L-ala [inside] (rxn30280)
- L-met-L-ala [inside] <=> L-met-L-ala [outside] (rxn30281)
Consumed in:
- H2O + L-met-L-ala <=> L-Alanine + L-Methionine (rxn30247)